IGF1 (Homo sapiens): relations recorded in Comparative Toxicogenomics Database (part 2 of 2)
Pathway Commons computed the links between genes from records about chemicals. Many just mean that two genes share a chemical or a treatment in the cited papers.

IGF1 changes the state of PELP1 [PMID 17656051, 19081562, 21239528, 21315524, 22798350, 23152920 and 4 more]; PGAM4 [PMID 17656051, 19081562, 21239528, 21315524, 22798350, 23152920 and 2 more]; PGR [PMID 1544902, 4375319, 7414049, 8812239, 14579009, 14667981 and 19 more]; PHB2 [PMID 17656051, 18997820, 19081562, 21239528, 21315524, 22798350 and 2 more]; PIAS1 [PMID 15666801, 17656051, 19081562, 21239528, 21315524, 22798350 and 2 more]; PIK3C3 [PMID 20525898, 22843358]; PIK3R1 [PMID 1375946, 1381348, 1718989, 7499247, 7513258, 8383963 and 30 more]; PKM [PMID 23086999, 29330302]; PLAT [PMID 3119194, 17656051, 19081562, 21239528, 21315524, 22798350 and 2 more]; PLEKHG3 [PMID 17656051, 19081562, 21239528, 21315524, 22798350, 23152920 and 2 more]; PNRC1 [PMID 17656051, 19081562, 21239528, 21315524, 22798350, 23152920 and 3 more]; PNRC2 [PMID 17656051, 19081562, 21239528, 21315524, 22798350, 23152920 and 2 more]; POLR2A [PMID 17656051, 19081562, 21239528, 21315524, 22798350, 23152920 and 3 more]; POU5F1 [PMID 17656051, 19081562, 21239528, 21315524, 22132214, 22798350 and 3 more]; PPARA [PMID 17656051, 19081562, 21239528, 21315524, 22798350, 23152920 and 2 more]; PPARGC1A [PMID 17656051, 19081562, 21239528, 21315524, 22798350, 23152920 and 5 more]; PPARGC1B [PMID 17656051, 19081562, 21239528, 21315524, 22798350, 23152920 and 2 more]; PPRC1 [PMID 17656051, 19081562, 21239528, 21315524, 22798350, 23152920 and 4 more]; PRAME [PMID 17656051, 19081562, 21239528, 21315524, 22798350, 23152920 and 4 more]; PRKCE [PMID 17656051, 19081562, 21239528, 21315524, 22798350, 23152920 and 2 more]; PRL [PMID 3141044, 9112368, 10652244, 12030773, 15811834, 15950373 and 22 more]; PRNP [PMID 19697239, 20733350]; PROX1 [PMID 17656051, 19081562, 21239528, 21315524, 22798350, 23152920 and 3 more]; PSMB5 [PMID 24802182, 29330302]; PSME3 [PMID 17656051, 19081562, 21239528, 21315524, 22798350, 23152920 and 2 more].
IGF1 changes the state of PTGDS [PMID 24802182, 29330302]; PTGS2 [PMID 17656051, 17872375, 19081562, 21239528, 21315524, 22798350 and 2 more]; PTHLH [PMID 9790998, 17656051, 19081562, 21239528, 21315524, 22798350 and 2 more]; PTK2 [PMID 1332906, 9860891, 10567913, 11181820, 11329530, 11335189 and 142 more]; PTK2B [PMID 16236484]; PUF60 [PMID 17656051, 19081562, 21239528, 21315524, 22798350, 23152920 and 2 more]; RABEP1 [PMID 17656051, 19081562, 21239528, 21315524, 22798350, 23152920 and 2 more]; RB1 [PMID 17656051, 19081562, 21239528, 21315524, 22798350, 23152920 and 2 more]; RBBP7 [PMID 17656051, 19081562, 21239528, 21315524, 22798350, 23152920 and 2 more]; RBL2 [PMID 17656051, 19081562, 21239528, 21315524, 22798350, 23152920 and 2 more]; RCOR1 [PMID 17656051, 19081562, 21239528, 21315524, 22798350, 23152920 and 2 more]; RELA [PMID 9378980, 9973483, 10022265, 10614622, 11961005, 17656051 and 13 more]; RFFL [PMID 17656051, 19081562, 21239528, 21315524, 22798350, 23152920 and 2 more]; RORA [PMID 17656051, 19081562, 21239528, 21315524, 21359227, 22798350 and 2 more]; RPS6; RPS6KB1 [PMID 16195423]; S100A12 [PMID 19833897, 29330302]; S100A8 [PMID 19833897, 29330302]; S100A9 [PMID 24802182, 29330302]; SCAND1 [PMID 17656051, 19081562, 21239528, 21315524, 22798350, 23152920 and 2 more]; SELE [PMID 15304054, 22843358, 28214884, 29330302]; SEMG1 [PMID 17656051, 19081562, 21239528, 21315524, 22798350, 23152920 and 2 more]; SERPINB9 [PMID 14617632, 17656051, 19081562, 21239528, 21315524, 22798350 and 2 more]; SERPINE1 [PMID 11681624, 16320596, 22843358, 29330302]; SERPINF1 [PMID 24802182, 29330302].
IGF1 changes the state of SF1 [PMID 17656051, 19081562, 21239528, 21315524, 22798350, 23152920 and 2 more]; SHBG [PMID 15081833, 15556074, 17656051, 17992261, 19081562, 21239528 and 8 more]; SHC1 [PMID 7493944, 8033892, 9852124, 16024245, 17656051, 19081562 and 6 more]; SIN3A [PMID 17656051, 19081562, 19620290, 21239528, 21315524, 22798350 and 2 more]; SIRT1 [PMID 17656051, 19081562, 21239528, 21315524, 22798350, 22843358 and 6 more]; SIRT2 [PMID 17656051, 19081562, 21239528, 21315524, 22798350, 23152920 and 2 more]; SLC25A1 [PMID 17656051, 19081562, 21239528, 21315524, 22798350, 23152920 and 2 more]; SLC2A5 [PMID 12820898, 29330302]; SLC30A9 [PMID 17656051, 19081562, 21239528, 21315524, 22798350, 23152920 and 3 more]; SMC4 [PMID 17656051, 19081562, 21239528, 21315524, 22798350, 23152920 and 2 more]; SMPDL3B [PMID 17656051, 19081562, 21239528, 21315524, 22798350, 23152920 and 2 more]; SMYD1 [PMID 17656051, 19081562, 21239528, 21315524, 22798350, 23152920 and 2 more]; SNRPF [PMID 17656051, 19081562, 21239528, 21315524, 22798350, 23152920 and 2 more]; SOCS3 [PMID 16055089, 17656051, 19081562, 21239528, 21315524, 22798350 and 2 more]; SOD1 [PMID 12626432, 15096637, 15620721, 22843358, 29330302, 31162603]; SOD2 [PMID 17309078, 24802182, 29330302]; SORBS1 [PMID 17656051, 19081562, 21239528, 21315524, 22798350, 23152920 and 2 more]; SP1 [PMID 16675542, 17088408, 17656051, 19081562, 19105596, 21239528 and 6 more]; SPAG1 [PMID 17656051, 19081562, 21239528, 21315524, 22798350, 23152920 and 2 more]; SPATA13 [PMID 17656051, 17962382, 19081562, 21239528, 21315524, 22798350 and 2 more]; SPP1 [PMID 22843358, 33491125]; SPTB [PMID 17656051, 19081562, 21239528, 21315524, 22798350, 23152920 and 2 more]; SRA1 [PMID 17656051, 19081562, 21239528, 21315524, 22798350, 23152920 and 2 more]; SRC [PMID 17656051, 19081562, 21239528, 21315524, 22798350, 23152920 and 2 more]; SREBF1 [PMID 18755261, 30140005].
IGF1 changes the state of SREBF2 [PMID 18032389, 22843358]; SRI [PMID 29330302, 33930463]; SRPRB [PMID 17656051, 19081562, 21239528, 21315524, 22798350, 23152920 and 2 more]; STUB1 [PMID 16037132, 17656051, 19081562, 21239528, 21315524, 22798350 and 2 more]; SULT1E1 [PMID 17656051, 19081562, 21239528, 21315524, 22798350, 23152920 and 2 more]; TAGLN [PMID 24802182, 29330302]; TAS1R1 [PMID 29330302, 33992720]; TAS1R2 [PMID 29330302, 33992720]; TAS1R3 [PMID 29330302, 33992720]; TCF19 [PMID 29042441, 29330302]; TFF1 [PMID 8168101, 14617632, 16972788, 17157789, 17656051, 17872378 and 16 more]; TFF2 [PMID 17656051, 19081562, 20696891, 21239528, 21315524, 22798350 and 2 more]; TGFB1 [PMID 16403803, 17199790, 17656051, 19081562, 19268487, 21239528 and 8 more]; TGFB1I1 [PMID 17656051, 19081562, 21239528, 21315524, 22798350, 23152920 and 2 more]; THEM6 [PMID 17656051, 19081562, 21239528, 21315524, 22798350, 23152920 and 2 more]; THRAP3 [PMID 17656051, 19081562, 21239528, 21315524, 22798350, 23152920 and 2 more]; TIMP1 [PMID 24802182, 29330302]; TMEM121B [PMID 17656051, 17962382, 19081562, 20404318, 21239528, 21315524 and 3 more]; TMEM205 [PMID 17656051, 19081562, 21239528, 21315524, 22798350, 23152920 and 2 more]; TNF [PMID 7539275, 11726202, 15866426, 17656051, 19081562, 19926933 and 19 more]; TNFRSF11B [PMID 19924377, 29330302]; TNFRSF1A [PMID 15550384, 22843358, 33491125]; TNFSF13B [PMID 22843358, 33491125]; TOMM70 [PMID 17656051, 19081562, 21239528, 21315524, 22798350, 23152920 and 2 more]; TP53 [PMID 15242773, 17136320, 17656051, 19081562, 20733350, 21239528 and 8 more].
IGF1 changes the state of TRAF6 [PMID 16354686, 17656051, 19081562, 21239528, 21315524, 22798350 and 4 more]; TRERF1 [PMID 17656051, 19081562, 21239528, 21315524, 22798350, 23152920 and 2 more]; TRIM2 [PMID 17656051, 19081562, 21239528, 21315524, 22798350, 23152920 and 2 more]; TRIM24 [PMID 17656051, 19081562, 21239528, 21315524, 22798350, 23152920 and 2 more]; TRIP4 [PMID 17656051, 19081562, 21239528, 21315524, 22798350, 23152920 and 2 more]; TRRAP [PMID 17656051, 19081562, 21239528, 21315524, 22798350, 23152920 and 3 more]; TSC22D3 [PMID 17656051, 19081562, 21239528, 21315524, 22798350, 23152920 and 2 more]; TSFM [PMID 17656051, 19081562, 21239528, 21315524, 22798350, 23152920 and 2 more]; TSKU [PMID 17656051, 19081562, 21239528, 21315524, 22071320, 22798350 and 2 more]; TTF1 [PMID 17656051, 19081562, 19698761, 21239528, 21315524, 22798350 and 2 more]; TUBB2A [PMID 17656051, 19081562, 21239528, 21315524, 22798350, 23152920 and 2 more]; TXN [PMID 24802182, 29330302]; TXNRD1 [PMID 17656051, 19081562, 21239528, 21315524, 22798350, 23152920 and 4 more]; UBE2I [PMID 15666801, 17656051, 19081562, 21239528, 21315524, 22798350 and 2 more]; UBE3A [PMID 17656051, 19081562, 21239528, 21315524, 22798350, 23152920 and 3 more]; UCHL3 [PMID 24802182, 29330302]; VCAM1 [PMID 15304054, 22843358, 28214884, 29330302]; VDAC1 [PMID 20937774, 22843358, 28343033]; VDAC2 [PMID 22843358, 29229420]; VDR [PMID 17088408, 17656051, 19081562, 21239528, 21315524, 22798350 and 2 more]; VEGFA [PMID 12147617, 16499871, 16888808, 17289903, 17656051, 18252963 and 13 more]; VIM [PMID 17656051, 19081562, 21239528, 21315524, 22798350, 23152920 and 4 more]; WIPI1 [PMID 17656051, 19081562, 21239528, 21315524, 22798350, 23152920 and 3 more]; WWC1 [PMID 17656051, 19081562, 21239528, 21315524, 22798350, 23152920 and 2 more]; XBP1 [PMID 17656051, 19081562, 20068169, 21239528, 21315524, 22798350 and 7 more].
IGF1 changes the state of XRCC5 [PMID 22926048, 29330302]; XRCC6 [PMID 22926048, 29330302]; YY1 [PMID 29330302, 35445903]; ZNHIT3 [PMID 17656051, 19081562, 21239528, 21315524, 22798350, 23152920 and 3 more].
IGF1 controls consumption of diaziquone [PMID 22843358]; diquat [PMID 22843358]; ethanol [PMID 20733350]; paraquat [PMID 22843358].
IGF1 controls expression of ABCA1 [PMID 31226463]; ABCG1 [PMID 31226463]; ACTA2 [PMID 17908691]; AFP [PMID 27271280]; ALB; APOB [PMID 31075344]; ATG5; BAX [PMID 31226463]; BCL2 [PMID 31226463]; BECN1 [PMID 30726812]; BIRC5; CALD1 [PMID 17908691]; CASP3 [PMID 28886972, 31226463]; CCND1; CDKN1A [PMID 26687534]; CFTR; CTNNB1 [PMID 28886972]; EGR3; FASN; HIF1A [PMID 16499871]; HMGCR [PMID 29990518, 31075344]; HMOX1 [PMID 36114797]; HNF4A; IGF1R [PMID 21664031]; IGF2R [PMID 21664031].
IGF1 controls expression of IL18 [PMID 30726812]; IL1B [PMID 30726812]; INSR [PMID 21664031]; JUN [PMID 17458902]; LDLR [PMID 31226463]; MKI67 [PMID 31226463]; MSI1 [PMID 27271280]; MT2A [PMID 28507149]; MYCN; MYH11 [PMID 17908691]; NES [PMID 27271280]; NOS2 [PMID 30726812]; NQO1 [PMID 36114797]; PCNA [PMID 29990518]; PTGS2 [PMID 30726812]; SCARB1 [PMID 31226463]; SOX1 [PMID 27271280]; TH [PMID 27271280]; TUBB3 [PMID 27271280]; VEGFA; XAF1 [PMID 28507149]; ZNF143.
IGF1 controls production of 17beta-estradiol [PMID 17656051, 19081562, 21239528, 21315524, 22798350, 23152920 and 1 more]; hydrogen peroxide [PMID 22843358]; lipid [PMID 18755261]; pregnenolone [PMID 22798350]; progesterone [PMID 17656051, 19081562, 21239528, 21315524, 21885231, 22798350 and 2 more]; reactive oxygen species [PMID 20733350]; superoxide [PMID 22843358].
IGF1 has its expression controlled by CA9 [PMID 26305601]; FSHB; HMOX1 [PMID 18200630]; INS [PMID 28628672]; MIR27B [PMID 30690568]; NR3C1 [PMID 32535229]; S1PR1 [PMID 19349368]; TRPV1 [PMID 21310942].
IGF1 has its state changed by ABCG2 [PMID 9648927, 37660740]; ADCYAP1 [PMID 15809018, 19926922]; ADCYAP1R1 [PMID 15809018, 19926922]; ADIPOQ [PMID 15809018, 17872375, 19081562, 19920132]; AKR1C3 [PMID 15809018, 16263811, 16368782, 17872375, 19010312, 19920132 and 2 more]; AKR1C4 [PMID 15809018, 21570127]; ALPP [PMID 1495895, 16368782]; AR [PMID 16368782, 22107839]; BMP15 [PMID 15809018, 17872375, 19920132, 22366471]; BMP2 [PMID 15809018, 17872375, 19920132, 20639315, 23313114]; CA1 [PMID 9648927, 23720494]; CD36 [PMID 31923581, 35380827]; CGA [PMID 15809018, 16368782, 17872375, 19501113, 19920132, 20378682 and 3 more]; CGB3 [PMID 2544411, 7589908, 7655650, 8263139, 11559018, 12207160 and 24 more]; CGB5 [PMID 2544411, 7589908, 7655650, 8263139, 11559018, 12207160 and 24 more]; CGB8 [PMID 2544411, 7589908, 7655650, 8263139, 11559018, 12207160 and 24 more]; COMT [PMID 15288375, 15809018, 17872375, 19920132]; CRH [PMID 15809018, 17170093]; CX3CL1 [PMID 15809018, 18292196]; CYP11A1 [PMID 11502818, 15809018, 15819722]; CYP11B2 [PMID 12783697, 16368782]; CYP17A1 [PMID 16368782, 21427057, 34536543]; CYP19A1 [PMID 9435150, 15809018, 16024248, 16030167, 16054388, 16368782 and 8 more]; CYP1A1 [PMID 15809018, 17872375, 19920132, 31374317]; CYP2C19 [PMID 9714305, 15809018, 17872375, 19920132].
IGF1 has its state changed by EGF [PMID 1502195, 9648927]; ESR1 [PMID 9648927, 10749889, 14764897, 15809018, 16061840, 17872375 and 3 more]; ESRRA [PMID 15809018, 17872375, 19920132, 20351196]; F2 [PMID 8817670, 11739083, 12379487, 12466191, 15809018, 17047378 and 1 more]; F2R [PMID 15809018, 22207716]; F2RL3 [PMID 15809018, 22207716]; FGF8 [PMID 15809018, 17872375, 19920132]; FGF9 [PMID 15809018, 17872375, 19920132, 22798350, 22872763]; FSHB [PMID 7655650, 8263139, 15809018, 16368782, 17028438, 17099214 and 28 more]; GCLC [PMID 9648927]; GDF9 [PMID 15809018, 17872375, 19920132, 22366471]; GNRH1 [PMID 15809018, 19261682]; GSTA1 [PMID 15809018, 23650189]; GSTA3 [PMID 15809018, 18426392, 23650189]; GSTM1 [PMID 31923581, 32734539]; GSTT1 [PMID 31923581, 32734539]; HSD17B1 [PMID 15809018, 16054388, 17872375, 18855374, 19920132]; HSD17B12 [PMID 15809018, 16166196, 17280614, 17641292, 17872375, 19920132]; HSD17B2 [PMID 15809018, 16054388, 17872375, 19920132]; HSD17B3 [PMID 16368782, 17071532, 17158782]; HSD17B4 [PMID 15809018, 16054388, 17872375, 19920132]; HSD17B7 [PMID 15809018, 16054388, 17872375, 19920132]; HSD3B1 [PMID 15809018, 16054388, 16368782]; HSPA1B [PMID 9648927, 16513158]; IFNA1 [PMID 9648927, 16005709].
IGF1 has its state changed by IFNA13 [PMID 9648927, 16005709]; IFNG [PMID 9648927, 19306086]; IGF2 [PMID 15809018, 17872375, 19920132, 24055520]; IL1A [PMID 1502195, 9278552, 9648927]; IL1B [PMID 1502195, 9648927]; IL6 [PMID 9648927, 16513158, 20471814, 21333594]; LEP [PMID 9648927, 10965932, 15809018, 19849856]; LEPR [PMID 15809018, 19849856]; LHB [PMID 2667955, 6430271, 7589908, 8263139, 11466222, 15809018 and 19 more]; MCOLN1 [PMID 9648927, 20864526]; MIR182 [PMID 9648927, 22045813]; MIR183 [PMID 9648927, 22045813]; MIR96 [PMID 9648927, 22045813]; MT1A [PMID 9648927, 22995156]; MT2A [PMID 9648927, 20303360, 21328412]; MTNR1B [PMID 16368782, 20207350]; NAMPT [PMID 15809018, 17872375, 19920132, 23315983]; NBDY [PMID 9648927, 23720494]; NGB [PMID 9648927, 19154338]; NOG [PMID 15809018, 20639315]; NR5A1 [PMID 15809018, 20045459]; PAEP [PMID 15809018, 15852231]; PAPPA [PMID 10077652, 10898936, 11158056, 11264294, 11522292, 11606061 and 10 more]; POMC [PMID 15809018, 19489000, 21332028]; PPCDC [PMID 9648927, 23720494].
IGF1 has its state changed by PRL [PMID 956353, 2943108, 8977754, 9334596, 12650681, 15809018 and 4 more]; PSEN1 [PMID 9648927, 21239495]; RAD50 [PMID 15809018, 21520325]; SLC11A2 [PMID 9648927, 12388109, 19306086, 22562489, 28904291]; SLC22A11 [PMID 20639259, 31923581]; SLC22A12 [PMID 20639259, 31923581]; SLC30A1 [PMID 9648927, 18615482]; SLC30A2 [PMID 9648927, 17065149, 17126599, 17349999, 19494234, 19496757]; SLC30A3 [PMID 9648927, 17349999]; SLC30A5 [PMID 9648927, 17234632]; SLC30A8 [PMID 9648927, 16984975]; SLC39A1 [PMID 9648927, 11301334, 12888280, 14525987, 15322118, 17126599 and 1 more]; SLC39A14 [PMID 9648927, 28904291]; SLC39A4 [PMID 9648927, 12801924, 14709598, 15322118, 17126599, 17202136]; SLC39A6 [PMID 9648927, 12839489, 17126599, 18272141]; SLC39A8 [PMID 9648927, 18390834, 22345571, 26102734, 34822840]; SLC47A1 [PMID 9648927, 27871888]; SLC47A2 [PMID 9648927, 27871888]; SMAD2 [PMID 15809018]; SMAD3 [PMID 15809018]; SULT1E1 [PMID 15809018, 17872375, 19920132]; TGFB1 [PMID 15809018, 17872375, 18511507, 18635743, 19920132]; TNF [PMID 7532385, 9648927, 15809018, 16030167, 16513158, 16891052 and 5 more]; TRPM7 [PMID 9648927, 30770447, 32080757]; TRPV5 [PMID 9648927, 23968883].
IGF1 has its state changed by TRPV6 [PMID 9648927, 21146870, 23968883]; VIP [PMID 15809018, 19926922].
IGF1 is affected by (-)-anisomycin [PMID 11278392]; (-)-epigallocatechin 3-gallate [PMID 20346928, 20706672]; 1-methylphenanthrene [PMID 17690111]; 17alpha-ethynylestradiol [PMID 10843175, 11172797, 15817916, 16002536, 18000313]; 17beta-estradiol [PMID 1332906, 8390853, 10749889, 10843175, 11408345, 11509743 and 25 more]; 17beta-hydroxy-17-methylestra-4,9,11-trien-3-one [PMID 25682698, 26709203]; 17beta-hydroxy-5alpha-androstan-3-one [PMID 16368782, 25667201, 29581250]; 2,2',4,4',5,5'-hexachlorobiphenyl [PMID 31923581]; 2,3,7,8-tetrachlorodibenzodioxine [PMID 1332906]; 2-(2-amino-3-methoxyphenyl)chromen-4-one [PMID 14745455, 15297429, 17458902, 20064577]; 3-isobutyl-1-methyl-7H-xanthine [PMID 28628672]; 4-hydroxyphenyl retinamide [PMID 15735044, 25246272]; 8-Br-cAMP [PMID 20147733]; 9-cis-retinoic acid [PMID 15982314, 15994153]; Aluminum [PMID 14745455]; Arsenic [PMID 25304211]; Arsenic Trioxide [PMID 18414637, 20458559, 23041229, 23911876]; CGP 52608 [PMID 28238834]; Copper [PMID 14745455, 17339407]; D-penicillamine [PMID 14745455]; DDE [PMID 25682698]; DDT [PMID 25682698, 30822522]; Delta(9)-tetrahydrocannabinol [PMID 16616335, 29691375]; Flavonoids analog [PMID 15922007]; Glyphosate [PMID 31874349].
IGF1 is affected by Gold [PMID 9648927]; KU-55933 [PMID 20053781]; L-ascorbic acid 2-phosphate [PMID 19416266]; LY294002 [PMID 12569580, 14745455, 15297429, 15947004, 16465378, 16682453 and 3 more]; Mercury [PMID 14745455]; N,N-diethyl-m-toluamide [PMID 27091632]; N-Nitrosopyrrolidine [PMID 32234424]; N-acetyl-L-cysteine [PMID 17458902, 26138014]; O-methyleugenol [PMID 32234424]; Osajin [PMID 20706672]; Pomiferin [PMID 20706672]; Resveratrol [PMID 12002526, 15297429, 16626303, 17513867, 18398872, 19228061 and 6 more]; Rosavin [PMID 20706672]; Rosiglitazone [PMID 17122083]; Tiron [PMID 17458902]; U0126 [PMID 16499871, 18388193]; Vincristine [PMID 16740780]; Zinc deficiency [PMID 9648927, 12672911, 15990634, 18356318]; adenosine [PMID 34070360]; aflatoxin B1 [PMID 20106945, 27153756]; all-trans-4-oxoretinoic acid [PMID 15982314]; all-trans-retinoic acid [PMID 15982314, 16565789]; aluminium oxide [PMID 19464052]; aluminium sulfate (anhydrous) [PMID 7685579]; anthra[1,9-cd]pyrazol-6(2H)-one [PMID 17458902].
IGF1 is affected by astemizole [PMID 17520698]; azathioprine [PMID 23958494]; baicalein [PMID 17458902]; belinostat [PMID 23671600]; benzo[a]pyrene [PMID 15034205, 15894712, 17690111, 17879257, 19770486, 21569818 and 5 more]; benzo[b]fluoranthene [PMID 16269432, 17690111]; bezafibrate [PMID 10716467]; bicalutamide [PMID 16368782, 16847815]; bis(2-ethylhexyl) phthalate [PMID 31163220, 31211961]; bisphenol A [PMID 10965916, 12075121, 12927593, 18007998, 20064783, 20467862 and 22 more]; bosentan [PMID 29761207]; bucladesine [PMID 22798350]; butyric acid [PMID 34581912]; cadmium atom [PMID 9648927, 29373603, 31614173, 35301059]; cadmium dichloride [PMID 26138014]; calcitriol [PMID 19918113]; capsaicin [PMID 17307377, 17569567, 17693108, 19502719, 21310942]; carmustine [PMID 15286697, 18443378]; cetrorelix [PMID 21062912]; cisplatin [PMID 30871063]; clozapine [PMID 11769361]; colforsin daropate hydrochloride [PMID 22798350]; cordycepin [PMID 34070360]; cortisol [PMID 30528684, 31075344, 32535229]; crocidolite asbestos [PMID 17331233].
IGF1 is affected by curcumin [PMID 17458902, 17499312, 26409325]; cyclosporin A [PMID 16682453, 16882103, 19770486, 20106945, 27989131, 33631201]; cyproterone acetate [PMID 16002536]; dantrolene [PMID 16485066]; deguelin [PMID 17764071]; dexamethasone [PMID 14618091, 15070696, 19681914, 19853640, 22733784, 28628672 and 1 more]; dibenz[a,h]anthracene [PMID 16269432, 17690111]; dibenziodolium [PMID 20733350]; dibenzo[a,l]pyrene [PMID 17690111]; dicoumarol [PMID 11278392]; dienogest [PMID 11172797]; doxorubicin [PMID 16740780, 25896364, 29803840]; enzalutamide [PMID 29581250]; estriol [PMID 15969240]; ethanol [PMID 14745455, 18182400, 23907025, 24275070, 26220516, 31226463]; ethylene glycol bis(2-aminoethyl)tetraacetic acid [PMID 16485066]; fipronil [PMID 27091632]; flavonol [PMID 17458902]; fluoranthene [PMID 17690111]; flutamide [PMID 16368782]; fluvastatin [PMID 16996129]; fulvestrant [PMID 31601247]; genistein [PMID 11880592, 20381596, 20706672]; hexachlorobenzene [PMID 31923581]; hydrogen peroxide [PMID 18480265, 26339600, 36114797].
IGF1 is affected by imatinib methanesulfonate [PMID 16740780]; indometacin [PMID 28628672]; irinotecan [PMID 15956246]; isoflavones [PMID 19502719]; isotretinoin [PMID 15982314]; lead(0) [PMID 14745455, 23632160]; leuprolide [PMID 17143537]; levonorgestrel [PMID 11172797]; lipopolysaccharide [PMID 16448778, 18437699, 35953652]; loliolide [PMID 31601058]; lycopene [PMID 15084515, 16565789, 16886892]; maleic acid [PMID 28392987]; masoprocol [PMID 18491370, 18645000]; metformin [PMID 32589349]; methimazole [PMID 29990518]; methyl methanesulfonate [PMID 23649840]; methylmercury chloride [PMID 34089799]; mifepristone [PMID 15809018, 30528684]; monodansylcadaverine [PMID 20733350]; nickel atom [PMID 16485066, 24768652, 25583101]; nickel dichloride [PMID 18437699]; nifedipine [PMID 16485066]; octreotide [PMID 1516598, 2111918, 2404445, 7711880, 10806600, 16449332 and 2 more]; paracetamol [PMID 26497421, 27761495, 33387578]; perfluorononanoic acid [PMID 32588087].
IGF1 is affected by perfluorooctane-1-sulfonic acid [PMID 31923581]; perfluorooctanoic acid [PMID 19162173, 25868421, 31923581]; phenobarbital [PMID 19159669, 19162173, 23091169]; pioglitazone [PMID 32589349]; polaprezinc [PMID 10423164]; prednisolone [PMID 16079165]; progesterone [PMID 8390853, 15809018, 19853640, 20726854, 20864642, 21770760]; propofol [PMID 35953652]; puerarin [PMID 20706672]; quercetin [PMID 17458902, 20658310, 24943009]; quinidine [PMID 17520698]; raloxifene hydrochloride [PMID 15762036, 15978972, 16912660, 17645796, 17872375]; rotenone [PMID 9834970]; ruthenium red [PMID 20539001]; sevoflurane [PMID 35953652]; sirolimus [PMID 15070696, 15297429, 16227402, 16682453]; sodium arsenite [PMID 15276417, 17077188, 17451858, 18182400, 19349368, 22426358 and 1 more]; sorafenib [PMID 21601561]; sphingosine 1-phosphate [PMID 19349368]; tamoxifen [PMID 15809018, 16847815, 20332317]; testosterone [PMID 10100480, 15917159, 16002536, 16368782, 21084444, 21703268 and 2 more]; tetrathiomolybdate(2-) [PMID 18480265]; thalidomide [PMID 15939924]; thimerosal [PMID 14745455]; tunicamycin [PMID 15277511].
IGF1 is affected by valproic acid [PMID 17963808, 23179753, 25979313, 29154799]; wortmannin [PMID 12569580, 14745455, 16499871, 16682453, 17520698, 20733350]; zearalenone [PMID 27757495, 28965971, 29758222]; zerumbone [PMID 36122806]; zoledronic acid [PMID 16996129].
IGF1 is in a complex with CREBBP; ESR1; ESR2; IGF1R [PMID 16621671]; NCOA1; NCOA2; NCOA3; NCOR1; NCOR2; RORA.